Pyridoxal 5'-phosphate biosynthesis in Dehalococcoides mccartyi (strain CBDB1)

Class: Cofactor biosynthesis

Member: Pyridoxal 5'-phosphate synthase subunit PdxS, gene pdxS (cbdbA327), UniProt Q3ZZB8, EC 4.3.3.6
  aldehydo-D-ribose 5-phosphate + D-glyceraldehyde 3-phosphate + L-glutamine = pyridoxal 5'-phosphate + L-glutamate + phosphate + 3 H2O + H(+) [RHEA:31507]
  Evidence for the pathway: by sequence model
Member: Pyridoxal 5'-phosphate synthase subunit PdxT, gene pdxT (cbdbA579), UniProt Q3ZX06, EC 4.3.3.6, 3.5.1.2
  aldehydo-D-ribose 5-phosphate + D-glyceraldehyde 3-phosphate + L-glutamine = pyridoxal 5'-phosphate + L-glutamate + phosphate + 3 H2O + H(+) [RHEA:31507]
  L-glutamine + H2O = L-glutamate + NH4(+) [RHEA:15889]
  Evidence for the pathway: by sequence model
